CD24 (Homo sapiens): relations recorded in Comparative Toxicogenomics Database
Pathway Commons computed the links between genes from records about chemicals. Many just mean that two genes share a chemical or a treatment in the cited papers.

CD24 has its expression controlled by NAT10 [PMID 35877022]; NOG [PMID 27188386]; SOX2 [PMID 29396848].
CD24 has its state changed by AQP7 [PMID 11972053, 32406909]; AQP9 [PMID 11972053, 19341753, 32406909]; AS3MT [PMID 28537708, 32406909]; CTSL [PMID 23968587, 32406909]; GSTO1 [PMID 16930657, 32406909]; PNP [PMID 12928150, 19248796, 32406909]; SLCO1B1 [PMID 16479312, 32406909].
CD24 is affected by 17beta-estradiol [PMID 16514628, 20660070, 21185374, 31614463]; 3-Nitrobenzanthrone [PMID 34036453]; 5-aza-2'-deoxycytidine [PMID 19194470, 21095227]; 5-fluorouracil [PMID 16510598]; Arsenic Trioxide [PMID 29396848]; CGP 52608 [PMID 28238834]; Didecyldimethylammonium [PMID 32763356]; L-ascorbic acid [PMID 17639512]; N(alpha)-methyl-L-tryptophan [PMID 31054353]; Resveratrol [PMID 19167446]; S-(1,2-dichlorovinyl)-L-cysteine [PMID 33725128]; Silver [PMID 26014281]; T-2 toxin [PMID 31863870]; Triptolide [PMID 24842335]; acrylamide [PMID 28959563, 32763439]; afimoxifene [PMID 16514628]; all-trans-retinoic acid [PMID 33167477]; antimycin A [PMID 33512557]; aristolochic acid A [PMID 33212167]; arsenite(3-) [PMID 23974009, 32406909]; azoxystrobin [PMID 33512557]; belinostat [PMID 26272509, 27188386]; benzo[a]pyrene [PMID 27901495]; bisphenol A [PMID 22576693, 36232920]; butanal [PMID 26079696].
CD24 is affected by calcitriol [PMID 21592394, 26485663]; carbamazepine [PMID 25979313]; casticin [PMID 27862857]; chloropicrin [PMID 26352163]; chromium atom [PMID 21437242]; cobalt dichloride [PMID 19376846, 24386269, 24842335]; copper(II) sulfate [PMID 19549813]; coumestrol [PMID 19167446]; deguelin [PMID 33512557]; dorsomorphin [PMID 27188386]; entinostat [PMID 26272509, 27188386]; eugenol [PMID 31926151]; fenpyroximate [PMID 33512557]; fulvestrant [PMID 16514628]; iron dichloride [PMID 35984750]; isobutanol [PMID 29432896]; lapatinib [PMID 26643609]; methotrexate [PMID 24449571]; methylmercury chloride [PMID 23179753, 26272509, 27188386, 28001369]; nickel atom [PMID 25583101]; ochratoxin A [PMID 19287073]; oxaliplatin [PMID 16510598]; paclitaxel [PMID 19682730]; panobinostat [PMID 26272509, 27188386]; paracetamol [PMID 26690555, 33387578].
CD24 is affected by paraquat [PMID 34097952]; phenobarbital [PMID 19159669]; picoxystrobin [PMID 33512557]; potassium chromate [PMID 22714537]; progesterone [PMID 20660070, 21795739]; pyrimidifen [PMID 33512557]; quercetin [PMID 17639512]; raloxifene hydrochloride [PMID 16514628]; sarin [PMID 19522546]; simvastatin [PMID 18192897]; sodium arsenite [PMID 12634122, 24068038, 28589171]; sulforaphane [PMID 31838189]; tebufenpyrad [PMID 33512557]; temozolomide [PMID 31758290]; tert-butyl hydroperoxide [PMID 15336504]; testosterone [PMID 21592394]; thifluzamide [PMID 33512557]; trichostatin A [PMID 24935251, 26272509, 27188386]; triclosan [PMID 30510588]; tunicamycin [PMID 22378314]; ubiquinone-0 [PMID 36847822]; valproic acid [PMID 25979313, 26272509, 27188386].
CD24 is in a complex with G3BP1; RORA.